Valine Leucine and Isoleucine Metabolism in an organism that the file does not name
Subsystem of OptFlux repository model iCA1273, a genome-scale metabolic model of an organism that the file does not name. It holds 15 reactions and 18 genes.

reaction | equation | compartment | EC | gene rule | PMID
acetolactate synthase | H+ + 2 Pyruvate -> S 2 Acetolactate + CO2 | cytosol | 2.2.1.6 | (ECW_m0077 and ECW_m0078) or (ECW_m3968 and ECW_m3969) or (ECW_m4064 and ECW_m4065) | -
ketol acid reductoisomerase 2 3 dihydroxy 3 methylbutanoate | R 2 3 Dihydroxy 3 methylbutanoate + NADP+ <-> S 2 Acetolactate + H+ + Nicotinamide adenine dinucleotide phosphate reduced | cytosol | 1.1.1.383, 1.1.1.86 | ECW_m4073 | -
dihydroxy acid dehydratase 2 3 dihydroxy 3 methylbutanoate | R 2 3 Dihydroxy 3 methylbutanoate -> 3 Methyl 2 oxobutanoate + H2O | cytosol | 4.2.1.9 | ECW_m4070 | -
2 isopropylmalate synthase | 3 Methyl 2 oxobutanoate + Acetyl CoA + H2O -> 3 Carboxy 3 hydroxy 4 methylpentanoate + CoA + H+ | cytosol | 2.3.3.13 | ECW_m0074 | -
2 isopropylmalate hydratase | 2 Isopropylmaleate + H2O <-> 3 Carboxy 3 hydroxy 4 methylpentanoate | cytosol | 4.2.1.33 | ECW_m0071 and ECW_m0072 | -
valine transaminase | 2 Oxoglutarate + L Valine <-> 3 Methyl 2 oxobutanoate + L Glutamate | cytosol | 2.6.1.42, 2.6.1.6 | ECW_m4069 | -
isoleucine transaminase | 2 Oxoglutarate + L Isoleucine <-> S 3 Methyl 2 oxopentanoate + L Glutamate | cytosol | 2.6.1.42 | ECW_m4069 | -
leucine transaminase irreversible | 4 Methyl 2 oxopentanoate + L Glutamate -> 2 Oxoglutarate + L Leucine | cytosol | 2.6.1.42, 2.6.1.6, 2.6.1.67 | ECW_m4069 or ECW_m4419 | -
3 isopropylmalate dehydrogenase | 3 Carboxy 2 hydroxy 4 methylpentanoate + NAD+ -> 3 Carboxy 4 methyl 2 oxopentanoate + H+ + Nicotinamide adenine dinucleotide reduced | cytosol | 1.1.1.85 | ECW_m0073 | -
2 Oxo 4 methyl 3 carboxypentanoate decarboxylation | 3 Carboxy 4 methyl 2 oxopentanoate + H+ -> 4 Methyl 2 oxopentanoate + CO2 | cytosol | 1.1.1.85 | ECW_m0073 | -
3 isopropylmalate dehydratase | 3 Carboxy 2 hydroxy 4 methylpentanoate <-> 2 Isopropylmaleate + H2O | cytosol | 4.2.1.33 | ECW_m0071 and ECW_m0072 | -
L threonine deaminase | L Threonine -> 2 Oxobutanoate + Ammonium | cytosol | 4.3.1.19 | ECW_m3386 or ECW_m1984 or ECW_m3007 or ECW_m4071 | -
2 aceto 2 hydroxybutanoate synthase | 2 Oxobutanoate + H+ + Pyruvate -> S 2 Aceto 2 hydroxybutanoate + CO2 | cytosol | 2.2.1.6 | (ECW_m3968 and ECW_m3969) or (ECW_m0077 and ECW_m0078) | -
ketol acid reductoisomerase 2 Acetolactate | S 2 Aceto 2 hydroxybutanoate + H+ + Nicotinamide adenine dinucleotide phosphate reduced <-> R 2 3 Dihydroxy 3 methylpentanoate + NADP+ | cytosol | 1.1.1.86 | ECW_m4073 | -
Dihydroxy acid dehydratase 2 3 dihydroxy 3 methylpentanoate | R 2 3 Dihydroxy 3 methylpentanoate -> S 3 Methyl 2 oxopentanoate + H2O | cytosol | 4.2.1.9 | ECW_m4070 | -